Selenium (part 4 of 5)
Gallus gallus, Comparative Toxicogenomics Database, MeSH D012643

- belnacasan inhibits the reaction [Selenium deficiency promotes the reaction [bisphenol A results in increased expression of NLRP3 mRNA]] (PMID 39095152)
- belnacasan inhibits the reaction [Selenium deficiency promotes the reaction [bisphenol A results in increased expression of NLRP3 protein]] (PMID 39095152)
- bisphenol A promotes the reaction [Selenium deficiency results in increased expression of NLRP3 mRNA] (PMID 39095152)
- bisphenol A promotes the reaction [Selenium deficiency results in increased expression of NLRP3 protein] (PMID 39095152)
- Selenium deficiency promotes the reaction [bisphenol A results in increased expression of NLRP3 mRNA] (PMID 39095152)
- Selenium deficiency promotes the reaction [bisphenol A results in increased expression of NLRP3 protein] (PMID 39095152)
- ursodoxicoltaurine inhibits the reaction [bisphenol A promotes the reaction [Selenium deficiency results in increased expression of NLRP3 mRNA]] (PMID 39095152)
- ursodoxicoltaurine inhibits the reaction [bisphenol A promotes the reaction [Selenium deficiency results in increased expression of NLRP3 protein]] (PMID 39095152)
- ursodoxicoltaurine inhibits the reaction [Selenium deficiency promotes the reaction [bisphenol A results in increased expression of NLRP3 mRNA]] (PMID 39095152)
- ursodoxicoltaurine inhibits the reaction [Selenium deficiency promotes the reaction [bisphenol A results in increased expression of NLRP3 protein]] (PMID 39095152)
- [Aflatoxin B1 co-treated with Selenium deficiency] results in increased expression of NME2 protein (PMID 33348051)
- [Aflatoxin B1 co-treated with Selenium deficiency] results in decreased expression of NNT protein (PMID 33348051)
- [bisphenol A co-treated with Selenium deficiency] results in increased activity of NOS2 protein (PMID 37012668)
- [bisphenol A co-treated with Selenium deficiency] results in increased expression of NOS2 protein (PMID 35830335)
- bisphenol A promotes the reaction [Selenium deficiency results in increased activity of NOS2 protein] (PMID 35461921)
- bisphenol A promotes the reaction [Selenium deficiency results in increased expression of NOS2 mRNA] (PMID 35461921)
- bisphenol A promotes the reaction [Selenium deficiency results in increased expression of NOS2 protein] (PMID 35461921, 35830335, 37422542)
- Selenium deficiency promotes the reaction [bisphenol A results in increased activity of NOS2 protein] (PMID 35461921)
- Selenium deficiency promotes the reaction [bisphenol A results in increased expression of NOS2 mRNA] (PMID 35461921, 35830335)
- Selenium deficiency promotes the reaction [bisphenol A results in increased expression of NOS2 protein] (PMID 35461921)
- Selenium inhibits the reaction [Cadmium results in increased activity of NOS2 protein] (PMID 25805271)
- Selenium inhibits the reaction [Cadmium results in increased expression of NOS2] (PMID 25805271)
- [bisphenol A co-treated with Selenium deficiency] results in decreased activity of NOS3 protein (PMID 37012668)
- bisphenol A promotes the reaction [Selenium deficiency results in decreased expression of NOS3 protein] (PMID 37422542)
- [Aflatoxin B1 co-treated with Selenium deficiency] results in decreased expression of NT5DC4 protein (PMID 33348051)
- [Aflatoxin B1 co-treated with Selenium deficiency] results in increased expression of NUBPL protein (PMID 33348051)
- [Aflatoxin B1 co-treated with Selenium deficiency] results in increased expression of NUMB protein (PMID 33348051)
- [Aflatoxin B1 co-treated with Selenium deficiency] results in increased expression of NUP153 protein (PMID 33348051)
- [Aflatoxin B1 co-treated with Selenium deficiency] results in increased expression of NUP205 protein (PMID 33348051)
- 2-(4-morpholinyl)-8-phenyl-4H-1-benzopyran-4-one promotes the reaction [[bisphenol A co-treated with Selenium deficiency] results in decreased expression of OPA1 mRNA] (PMID 37012668)
- 2-(4-morpholinyl)-8-phenyl-4H-1-benzopyran-4-one promotes the reaction [[bisphenol A co-treated with Selenium deficiency] results in decreased expression of OPA1 protein] (PMID 37012668)
- Acetylcysteine inhibits the reaction [[bisphenol A co-treated with Selenium deficiency] results in decreased expression of OPA1 mRNA] (PMID 37012668)
- Acetylcysteine inhibits the reaction [[bisphenol A co-treated with Selenium deficiency] results in decreased expression of OPA1 protein] (PMID 37012668)
- [bisphenol A co-treated with Selenium deficiency] results in decreased expression of OPA1 mRNA (PMID 37012668, 37683847)
- [bisphenol A co-treated with Selenium deficiency] results in decreased expression of OPA1 protein (PMID 37012668, 37683847)
- [Aflatoxin B1 co-treated with Selenium deficiency] results in increased expression of PA2G4 protein (PMID 33348051)
- [Aflatoxin B1 co-treated with Selenium deficiency] results in decreased expression of PAH protein (PMID 33348051)
- [Aflatoxin B1 co-treated with Selenium deficiency] results in increased expression of PAICS protein (PMID 33348051)
- [Aflatoxin B1 co-treated with Selenium deficiency] results in increased expression of PARP1 protein (PMID 33348051)
- [Aflatoxin B1 co-treated with Selenium deficiency] results in decreased expression of PBLD protein (PMID 33348051)
- [Aflatoxin B1 co-treated with Selenium deficiency] results in increased expression of PBRM1 protein (PMID 33348051)
- [Aflatoxin B1 co-treated with Selenium deficiency] results in decreased expression of PCCB protein (PMID 33348051)
- [Aflatoxin B1 co-treated with Selenium deficiency] results in increased expression of PCK1 protein (PMID 33348051)
- [Aflatoxin B1 co-treated with Selenium deficiency] results in increased expression of PDCD10 protein (PMID 33348051)
- [Aflatoxin B1 co-treated with Selenium deficiency] results in decreased expression of PDHA2 protein (PMID 33348051)
- [Aflatoxin B1 co-treated with Selenium deficiency] results in decreased expression of PDIA4 protein (PMID 33348051)
- [Aflatoxin B1 co-treated with Selenium deficiency] results in decreased expression of PDK3 protein (PMID 33348051)
- [Aflatoxin B1 co-treated with Selenium deficiency] results in decreased expression of PDK4 protein (PMID 33348051)
- [Aflatoxin B1 co-treated with Selenium deficiency] results in increased expression of PDP2 protein (PMID 33348051)
- [Aflatoxin B1 co-treated with Selenium deficiency] results in increased expression of PDPK1 protein (PMID 33348051)
- [Aflatoxin B1 co-treated with Selenium deficiency] results in increased expression of PEF1 protein (PMID 33348051)
- [Aflatoxin B1 co-treated with Selenium deficiency] results in decreased expression of PGK2 protein (PMID 33348051)
- [Aflatoxin B1 co-treated with Selenium deficiency] results in decreased expression of PGM1 protein (PMID 33348051)
- [Aflatoxin B1 co-treated with Selenium deficiency] results in increased expression of PHKA1 protein (PMID 33348051)
- 2-(4-morpholinyl)-8-phenyl-4H-1-benzopyran-4-one promotes the reaction [[bisphenol A co-treated with Selenium deficiency] results in decreased expression of PIK3CA mRNA] (PMID 37012668)
- Acetylcysteine inhibits the reaction [[bisphenol A co-treated with Selenium deficiency] results in decreased expression of PIK3CA mRNA] (PMID 37012668)
- [bisphenol A co-treated with Selenium deficiency] results in decreased expression of PIK3CA mRNA (PMID 37012668)
- Selenium deficiency promotes the reaction [bisphenol A results in decreased expression of PIK3CA mRNA] (PMID 35616291)
- Selenium deficiency promotes the reaction [bisphenol A results in decreased phosphorylation of PIK3CA protein] (PMID 35616291)
- [bisphenol A co-treated with Selenium deficiency] results in increased expression of PINK1 mRNA (PMID 37683847)
- [bisphenol A co-treated with Selenium deficiency] results in increased expression of PINK1 protein (PMID 37683847)
- Selenium analog inhibits the reaction [Cadmium Chloride results in increased expression of PINK1 protein] (PMID 37860879)
- [Aflatoxin B1 co-treated with Selenium deficiency] results in increased expression of PLBD1 protein (PMID 33348051)
- [Aflatoxin B1 co-treated with Selenium deficiency] results in increased expression of PLCB1 protein (PMID 33348051)
- [Aflatoxin B1 co-treated with Selenium deficiency] results in increased expression of PLEKHA5 protein (PMID 33348051)
- [Aflatoxin B1 co-treated with Selenium deficiency] results in increased expression of PLIN2 protein (PMID 33348051)
- [Aflatoxin B1 co-treated with Selenium deficiency] results in increased expression of PLPP3 protein (PMID 33348051)
- [Aflatoxin B1 co-treated with Selenium deficiency] results in increased expression of PLXNB2 protein (PMID 33348051)
- [Aflatoxin B1 co-treated with Selenium deficiency] results in increased expression of PODXL protein (PMID 33348051)
- [Aflatoxin B1 co-treated with Selenium deficiency] results in increased expression of POR protein (PMID 33348051)
- [Aflatoxin B1 co-treated with Selenium deficiency] results in decreased expression of PPA2 protein (PMID 33348051)
- Selenium deficiency promotes the reaction [bisphenol A results in increased expression of PRKAA1 mRNA] (PMID 35830335)
- [bisphenol A co-treated with Selenium deficiency] results in increased expression of PRKN mRNA (PMID 37683847)
- [bisphenol A co-treated with Selenium deficiency] results in increased expression of PRKN protein (PMID 37683847)
- [Aflatoxin B1 co-treated with Selenium deficiency] results in decreased expression of PRPS2 protein (PMID 33348051)
- bisphenol A promotes the reaction [Selenium deficiency results in decreased expression of PRXL2A mRNA] (PMID 35830335)
- Selenium deficiency promotes the reaction [bisphenol A results in decreased expression of PRXL2A mRNA] (PMID 35830335)
- [Aflatoxin B1 co-treated with Selenium deficiency] results in increased expression of PSME3 protein (PMID 33348051)
- [Aflatoxin B1 co-treated with Selenium deficiency] results in increased expression of PTGES3L protein (PMID 33348051)
- [Aflatoxin B1 co-treated with Selenium deficiency] results in decreased expression of PTGR1 protein (PMID 33348051)
- bisphenol A promotes the reaction [Selenium deficiency results in increased expression of PTGS2 mRNA] (PMID 37422542)
- bisphenol A promotes the reaction [Selenium deficiency results in increased expression of PTGS2 protein] (PMID 37422542)
- [Aflatoxin B1 co-treated with Selenium deficiency] results in decreased expression of QDPR protein (PMID 33348051)
- [Aflatoxin B1 co-treated with Selenium deficiency] results in increased expression of RAB1B protein (PMID 33348051)
- [Aflatoxin B1 co-treated with Selenium deficiency] results in decreased expression of RACK1 protein (PMID 33348051)
- [Aflatoxin B1 co-treated with Selenium deficiency] results in decreased expression of RBP4 protein (PMID 33348051)
- [Aflatoxin B1 co-treated with Selenium deficiency] results in decreased expression of RDH16 protein (PMID 33348051)
- [Aflatoxin B1 co-treated with Selenium deficiency] results in increased expression of RIPK1 protein (PMID 33348051)
- bisphenol A promotes the reaction [Selenium deficiency results in increased expression of RIPK1 mRNA] (PMID 35461921, 37422542)
- bisphenol A promotes the reaction [Selenium deficiency results in increased expression of RIPK1 protein] (PMID 35461921, 37422542)
- Selenium deficiency promotes the reaction [bisphenol A results in increased expression of RIPK1 mRNA] (PMID 35461921, 35616291)
- Selenium deficiency promotes the reaction [bisphenol A results in increased expression of RIPK1 protein] (PMID 35461921, 35616291)
- [Aflatoxin B1 co-treated with Selenium deficiency] results in increased expression of RIPK2 protein (PMID 33348051)
- bisphenol A promotes the reaction [Selenium deficiency results in increased expression of RIPK3 mRNA] (PMID 35461921, 37422542)
- bisphenol A promotes the reaction [Selenium deficiency results in increased expression of RIPK3 protein] (PMID 37422542)
- Selenium deficiency promotes the reaction [bisphenol A results in increased expression of RIPK3 mRNA] (PMID 35461921, 35616291)
- Selenium deficiency promotes the reaction [bisphenol A results in increased expression of RIPK3 protein] (PMID 35616291)
- [Aflatoxin B1 co-treated with Selenium deficiency] results in increased expression of RNF114 protein (PMID 33348051)
- [Aflatoxin B1 co-treated with Selenium deficiency] results in increased expression of RNPEP protein (PMID 33348051)
- [Aflatoxin B1 co-treated with Selenium deficiency] results in decreased expression of RPL10A protein (PMID 33348051)
- [Aflatoxin B1 co-treated with Selenium deficiency] results in decreased expression of RPL23A protein (PMID 33348051)
- [Aflatoxin B1 co-treated with Selenium deficiency] results in decreased expression of RPL24 protein (PMID 33348051)
- [Aflatoxin B1 co-treated with Selenium deficiency] results in decreased expression of RPL5 protein (PMID 33348051)
- [Aflatoxin B1 co-treated with Selenium deficiency] results in decreased expression of RPL8 protein (PMID 33348051)
- [Aflatoxin B1 co-treated with Selenium deficiency] results in decreased expression of RPN2 protein (PMID 33348051)
- [Aflatoxin B1 co-treated with Selenium deficiency] results in decreased expression of RPS23 protein (PMID 33348051)
- [Aflatoxin B1 co-treated with Selenium deficiency] results in decreased expression of RPS3 protein (PMID 33348051)
- [Aflatoxin B1 co-treated with Selenium deficiency] results in decreased expression of RPS3A protein (PMID 33348051)
- [Aflatoxin B1 co-treated with Selenium deficiency] results in increased expression of RRM1 protein (PMID 33348051)
- [Aflatoxin B1 co-treated with Selenium deficiency] results in increased expression of S100A6 protein (PMID 33348051)
- [Aflatoxin B1 co-treated with Selenium deficiency] results in decreased expression of SCARI94 protein (PMID 33348051)
- [Aflatoxin B1 co-treated with Selenium deficiency] results in decreased expression of SDHA protein (PMID 33348051)
- [Aflatoxin B1 co-treated with Selenium deficiency] results in decreased expression of SDHB protein (PMID 33348051)
- [bisphenol A co-treated with Selenium deficiency] results in decreased expression of SDHB protein (PMID 37683847)
- bisphenol A promotes the reaction [Selenium deficiency results in decreased expression of SELENOF mRNA] (PMID 35830335)
- Selenium deficiency promotes the reaction [bisphenol A results in decreased expression of SELENOF mRNA] (PMID 35830335)
- bisphenol A promotes the reaction [Selenium deficiency results in decreased expression of SELENOH mRNA] (PMID 35830335)
- Selenium deficiency promotes the reaction [bisphenol A results in decreased expression of SELENOH mRNA] (PMID 35830335)
- bisphenol A promotes the reaction [Selenium deficiency results in decreased expression of SELENOI mRNA] (PMID 35830335)
- [Selenium deficiency co-treated with Aflatoxin B1] results in decreased expression of SELENOI mRNA (PMID 34116104)
- Selenium deficiency promotes the reaction [bisphenol A results in decreased expression of SELENOI mRNA] (PMID 35830335)
- bisphenol A promotes the reaction [Selenium deficiency results in decreased expression of SELENOK mRNA] (PMID 35830335)
- Selenium deficiency promotes the reaction [bisphenol A results in decreased expression of SELENOK mRNA] (PMID 35830335)
- bisphenol A promotes the reaction [Selenium deficiency results in decreased expression of SELENOM mRNA] (PMID 35830335)
- Selenium deficiency promotes the reaction [bisphenol A results in decreased expression of SELENOM mRNA] (PMID 35830335)
- [bisphenol A co-treated with Selenium deficiency] results in decreased expression of SELENON mRNA (PMID 37012668)
- bisphenol A promotes the reaction [Selenium deficiency results in decreased expression of SELENON mRNA] (PMID 35830335)
- Selenium deficiency promotes the reaction [bisphenol A results in decreased expression of SELENON mRNA] (PMID 35830335)
- bisphenol A promotes the reaction [Selenium deficiency results in decreased expression of SELENOO mRNA] (PMID 35830335)
- Selenium deficiency promotes the reaction [bisphenol A results in decreased expression of SELENOO mRNA] (PMID 35830335)
- bisphenol A promotes the reaction [Selenium deficiency results in decreased expression of SELENOP1 mRNA] (PMID 35830335)
- Selenium deficiency promotes the reaction [bisphenol A results in decreased expression of SELENOP1 mRNA] (PMID 35830335)
- bisphenol A promotes the reaction [Selenium deficiency results in decreased expression of SELENOP2 mRNA] (PMID 35830335)
- Selenium deficiency promotes the reaction [bisphenol A results in decreased expression of SELENOP2 mRNA] (PMID 35830335)
- [bisphenol A co-treated with Selenium deficiency] results in decreased expression of SELENOS mRNA (PMID 37012668)
- bisphenol A promotes the reaction [Selenium deficiency results in decreased expression of SELENOS mRNA] (PMID 35830335)
- Selenium deficiency promotes the reaction [bisphenol A results in decreased expression of SELENOS mRNA] (PMID 35830335)
- bisphenol A promotes the reaction [Selenium deficiency results in decreased expression of SELENOT mRNA] (PMID 35830335)
- Selenium deficiency promotes the reaction [bisphenol A results in decreased expression of SELENOT mRNA] (PMID 35830335)
- bisphenol A promotes the reaction [Selenium deficiency results in decreased expression of SELENOW mRNA] (PMID 35830335)
- Selenium deficiency promotes the reaction [bisphenol A results in decreased expression of SELENOW mRNA] (PMID 35830335)
- bisphenol A promotes the reaction [Selenium deficiency results in decreased expression of SEPHS3 mRNA] (PMID 35830335)
- Selenium deficiency promotes the reaction [bisphenol A results in decreased expression of SEPHS3 mRNA] (PMID 35830335)
- [Aflatoxin B1 co-treated with Selenium deficiency] results in increased expression of SEPTIN7 protein (PMID 33348051)
- [Aflatoxin B1 co-treated with Selenium deficiency] results in increased expression of SERPINH1 protein (PMID 33348051)
- [Selenium deficiency co-treated with Aflatoxin B1] results in increased expression of SLC11A2 mRNA (PMID 34116104)
- [Aflatoxin B1 co-treated with Selenium deficiency] results in decreased expression of SLC25A13 protein (PMID 33348051)
- [Aflatoxin B1 co-treated with Selenium deficiency] results in decreased expression of SLC25A20 protein (PMID 33348051)
- [Aflatoxin B1 co-treated with Selenium deficiency] results in decreased expression of SNX8 protein (PMID 33348051)
- [Aflatoxin B1 co-treated with Selenium deficiency] results in increased expression of SPECC1L protein (PMID 33348051)
- [Selenium deficiency co-treated with Aflatoxin B1] results in increased expression of SPS2 mRNA (PMID 34116104)
- [bisphenol A co-treated with Selenium deficiency] results in decreased expression of SQSTM1 mRNA (PMID 37683847)
- [bisphenol A co-treated with Selenium deficiency] results in decreased expression of SQSTM1 protein (PMID 37683847)
- bisphenol A promotes the reaction [Selenium deficiency results in decreased expression of SQSTM1 mRNA] (PMID 35830335)
- bisphenol A promotes the reaction [Selenium deficiency results in decreased expression of SQSTM1 protein] (PMID 35830335)
- Selenium analog inhibits the reaction [Cadmium Chloride results in increased expression of SQSTM1 mRNA] (PMID 37860879)
- Selenium analog inhibits the reaction [Cadmium Chloride results in increased expression of SQSTM1 protein] (PMID 37860879)
- Selenium deficiency promotes the reaction [bisphenol A results in decreased expression of SQSTM1 mRNA] (PMID 35830335)
- [Aflatoxin B1 co-treated with Selenium deficiency] results in increased expression of STX12 protein (PMID 33348051)
- [Aflatoxin B1 co-treated with Selenium deficiency] results in increased expression of SUCLA2 protein (PMID 33348051)
- [Aflatoxin B1 co-treated with Selenium deficiency] results in decreased expression of SUCLG2 protein (PMID 33348051)
- [Aflatoxin B1 co-treated with Selenium deficiency] results in decreased expression of SULT protein (PMID 33348051)
- [Aflatoxin B1 co-treated with Selenium deficiency] results in increased expression of SYAP1 protein (PMID 33348051)
- [Aflatoxin B1 co-treated with Selenium deficiency] results in decreased expression of TARS protein (PMID 33348051)
- [Aflatoxin B1 co-treated with Selenium deficiency] results in decreased expression of TBCA protein (PMID 33348051)
- [Aflatoxin B1 co-treated with Selenium deficiency] results in increased expression of TCERG1 protein (PMID 33348051)
- [Aflatoxin B1 co-treated with Selenium deficiency] results in increased expression of TCP1 protein (PMID 33348051)
- Aflatoxin B1 inhibits the reaction [Selenium deficiency results in increased expression of TF mRNA] (PMID 34116104)
- Acetylcysteine inhibits the reaction [bisphenol A promotes the reaction [Selenium deficiency results in increased expression of TFRC protein]] (PMID 39095152)
- Acetylcysteine inhibits the reaction [Selenium deficiency promotes the reaction [bisphenol A results in increased expression of TFRC protein]] (PMID 39095152)
- bisphenol A promotes the reaction [Selenium deficiency results in increased expression of TFRC mRNA] (PMID 39095152)
- bisphenol A promotes the reaction [Selenium deficiency results in increased expression of TFRC protein] (PMID 39095152)
- [Selenium deficiency co-treated with Aflatoxin B1] results in increased expression of TFRC mRNA (PMID 34116104)
- Selenium deficiency promotes the reaction [bisphenol A results in increased expression of TFRC mRNA] (PMID 39095152)
- Selenium deficiency promotes the reaction [bisphenol A results in increased expression of TFRC protein] (PMID 39095152)
- ursodoxicoltaurine inhibits the reaction [bisphenol A promotes the reaction [Selenium deficiency results in increased expression of TFRC protein]] (PMID 39095152)
- ursodoxicoltaurine inhibits the reaction [Selenium deficiency promotes the reaction [bisphenol A results in increased expression of TFRC protein]] (PMID 39095152)
- [Aflatoxin B1 co-treated with Selenium deficiency] results in decreased expression of TKFC protein (PMID 33348051)
- [Aflatoxin B1 co-treated with Selenium deficiency] results in increased expression of TKTL1 protein (PMID 33348051)
- [Aflatoxin B1 co-treated with Selenium deficiency] results in increased expression of TM9SF4 protein (PMID 33348051)
- [Aflatoxin B1 co-treated with Selenium deficiency] results in decreased expression of TMA16 protein (PMID 33348051)
- [bisphenol A co-treated with Selenium deficiency] results in increased expression of TNFRSF1A protein (PMID 37422542)
- Selenium inhibits the reaction [Cadmium Chloride results in increased expression of TP53 mRNA] (PMID 25035189)
- [Sodium Selenite results in increased abundance of Selenium] inhibits the reaction [[Cadmium Chloride results in increased abundance of Cadmium] which results in increased expression of TP53 mRNA] (PMID 36435000)
- [Sodium Selenite results in increased abundance of Selenium] which results in decreased expression of TP53 mRNA (PMID 36435000)
- [Aflatoxin B1 co-treated with Selenium deficiency] results in decreased expression of TPI1 protein (PMID 33348051)
- [Aflatoxin B1 co-treated with Selenium deficiency] results in increased expression of TPT1 protein (PMID 33348051)
- [Aflatoxin B1 co-treated with Selenium deficiency] results in increased expression of TRIO protein (PMID 33348051)
- [Aflatoxin B1 co-treated with Selenium deficiency] results in decreased expression of TST protein (PMID 33348051)
- bisphenol A promotes the reaction [Selenium deficiency results in decreased expression of TXN mRNA] (PMID 35830335)
- Selenium deficiency promotes the reaction [bisphenol A results in decreased expression of TXN mRNA] (PMID 35830335)
- [Aflatoxin B1 co-treated with Selenium deficiency] results in increased expression of TXNDC17 protein (PMID 33348051)
- bisphenol A promotes the reaction [Selenium deficiency results in decreased expression of TXNRD1 mRNA] (PMID 35830335)
- Selenium deficiency promotes the reaction [bisphenol A results in decreased expression of TXNRD1 mRNA] (PMID 35830335)
- bisphenol A promotes the reaction [Selenium deficiency results in decreased expression of TXNRD2 mRNA] (PMID 35830335)
- [Selenium deficiency co-treated with Aflatoxin B1] results in decreased expression of TXNRD2 mRNA (PMID 34116104)
- Selenium deficiency promotes the reaction [bisphenol A results in decreased expression of TXNRD2 mRNA] (PMID 35830335)
- bisphenol A promotes the reaction [Selenium deficiency results in decreased expression of TXNRD3 mRNA] (PMID 35830335)
- [Selenium deficiency co-treated with Aflatoxin B1] results in decreased expression of TXNRD3 mRNA (PMID 34116104)
- Selenium deficiency promotes the reaction [bisphenol A results in decreased expression of TXNRD3 mRNA] (PMID 35830335)
- [Aflatoxin B1 co-treated with Selenium deficiency] results in decreased expression of UPB1 protein (PMID 33348051)
- [Aflatoxin B1 co-treated with Selenium deficiency] results in decreased expression of UQCRC1 protein (PMID 33348051)
- [Aflatoxin B1 co-treated with Selenium deficiency] results in decreased expression of UQCRC2 protein (PMID 33348051)
- [bisphenol A co-treated with Selenium deficiency] results in increased expression of UQCRC2 protein (PMID 37683847)
- [Aflatoxin B1 co-treated with Selenium deficiency] results in decreased expression of UQCRFS1 protein (PMID 33348051)
- [Aflatoxin B1 co-treated with Selenium deficiency] results in decreased expression of UROC1 protein (PMID 33348051)
- [Aflatoxin B1 co-treated with Selenium deficiency] results in increased expression of USP19 protein (PMID 33348051)
- [Aflatoxin B1 co-treated with Selenium deficiency] results in increased expression of UTP4 protein (PMID 33348051)
- [Aflatoxin B1 co-treated with Selenium deficiency] results in increased expression of VCL protein (PMID 33348051)
- [Aflatoxin B1 co-treated with Selenium deficiency] results in increased expression of VIM protein (PMID 33348051)
- [Aflatoxin B1 co-treated with Selenium deficiency] results in decreased expression of VNN1 protein (PMID 33348051)
- [Aflatoxin B1 co-treated with Selenium deficiency] results in decreased expression of VTN protein (PMID 33348051)
- [Aflatoxin B1 co-treated with Selenium deficiency] results in increased expression of WASL protein (PMID 33348051)
- [Aflatoxin B1 co-treated with Selenium deficiency] results in increased expression of WDR43 protein (PMID 33348051)
- bisphenol A promotes the reaction [Selenium deficiency results in increased expression of XBP1 mRNA] (PMID 35461921)
- bisphenol A promotes the reaction [Selenium deficiency results in increased expression of XBP1 protein] (PMID 35461921)
- Selenium deficiency promotes the reaction [bisphenol A results in increased expression of XBP1 mRNA] (PMID 35461921)
- Selenium deficiency promotes the reaction [bisphenol A results in increased expression of XBP1 protein] (PMID 35461921)
- [Aflatoxin B1 co-treated with Selenium deficiency] results in increased expression of YTHDF3 protein (PMID 33348051)

Effects on cell and tissue processes:
- [Sodium Selenite results in increased abundance of Selenium] which affects amino acid metabolic process, in Ovum (PMID 36435000)
- [[Sodium Selenite results in increased abundance of Selenium] which affects amino acid metabolic process] which results in increased abundance of Alanine, in Ovum (PMID 36435000)
- [[Sodium Selenite results in increased abundance of Selenium] which affects amino acid metabolic process] which results in increased abundance of Arginine, in Ovum (PMID 36435000)
- [[Sodium Selenite results in increased abundance of Selenium] which affects amino acid metabolic process] which results in increased abundance of Aspartic Acid, in Ovum (PMID 36435000)
- [[Sodium Selenite results in increased abundance of Selenium] which affects amino acid metabolic process] which results in increased abundance of Glutamic Acid, in Ovum (PMID 36435000)
- [[Sodium Selenite results in increased abundance of Selenium] which affects amino acid metabolic process] which results in increased abundance of Isoleucine, in Ovum (PMID 36435000)
